Receptor: ADCY8
Organism: Homo sapiens
Protein name: Adenylate cyclase type 8

Ligands in cell-cell communication lists:
1. GNAS (Protein ALEX): listed by CellTalkDB, EMBRACE (via LIANA), LIANA consensus, LRdb, NicheNet v2, OmniPath ligrecextra, Ramilowski 2015, iTALK; putative; stimulation; PMID 32196115, 9228084, 21406690
2. GNAI2 (Guanine nucleotide-binding protein G(i) subunit alpha-2): listed by CellTalkDB, EMBRACE (via LIANA), LIANA consensus, LRdb, OmniPath ligrecextra, Ramilowski 2015, iTALK; putative; inhibition; PMID 32196115
3. CALM3 (Calmodulin-3): listed by CellTalkDB, LIANA consensus, LRdb, OmniPath ligrecextra, iTALK; stimulation; PMID 24071896, 10075700, 16258073
4. CALM1 (Calmodulin-1): listed by CellTalkDB, LRdb, OmniPath ligrecextra, iTALK; stimulation; PMID 19029295, 24071896, 16258073, 10075700
5. CALM2 (Calmodulin-2): listed by CellTalkDB, LRdb, OmniPath ligrecextra, iTALK; stimulation; PMID 24071896